CHK2 kinase promotes pre-mRNA splicing via phosphorylating CDK11p110
CHK2 kinase promotes pre-mRNA splicing via phosphorylating CDK11p110. Hee-Hyun Choi, et al. Oncogene. ;33(1):108-115. PMC4131284, Figure 6

In DNA damage-dependent pathway, Chk2 is activated by ATM kinase in response to ionizing radiation. Activated CHK2 phosphorylates a number of downstream target proteins, which results in the activation of cell cycle arrest, DNA repair or apoptosis. CHK2 can constitutively phosphorylate CDK11 and promotes pre-mRNA splicing in a DNA damage-independent and ATM-independent manner. During mitosis, CHK2 phosphorylates BRCA in absence of DNA damage and contributes chromosomal stability.

Text mining of the figure suggests these Homo sapiens genes: ATM, BRCA1, PML, E2F1
